Targeted therapy in breast cancer
Organism: Homo sapiens. WikiPathways WP5496.
Classified as: breast cancer pathway; mammary gland epithelial cell; breast cancer; luminal epithelial cell of mammary gland; drug pathway

"Trastuzumab and pertuzumab inhibit HER2 signaling by binding to the extracellular domain of HER2. Lapatinib, neratinib, tucatinib, and pyrotinib inhibit HER signaling by binding to the intracellular tyrosine kinase domain of the Her family members.".  Source: Figure F1, https://pmc.ncbi.nlm.nih.gov/articles/PMC9281252/.  Derived from PFOCR, https://pfocr.wikipathways.org/figures/PMC9281252__12032_2022_1749_Fig1_HTML.html.

How the pathway is wired:
- (Trastuzumab, Pertuzumab) inhibits ERBB2 {P}
- ERBB2 {P}:ERBB4 {P} complex leads to Class 1 catalytic; Class 1 regulatory; Class 2; Class 3 (PIK3CA, PIK3CB, PIK3CG, PIK3CD, PIK3R1, PIK3R2, PIK3R3, PIK3R4, PIK3R5, PIK3R6, PIK3C2A, PIK3C2B, PIK3C2G)
- Class 1 catalytic; Class 1 regulatory; Class 2; Class 3 (PIK3CA, PIK3CB, PIK3CG, PIK3CD, PIK3R1, PIK3R2, PIK3R3, PIK3R4, PIK3R5, PIK3R6, PIK3C2A, PIK3C2B, PIK3C2G) leads to (AKT1, AKT2, AKT3)
- (AKT1, AKT2, AKT3) leads to Survival; Proliferation; Cell-cycle progression
- 2xERBB2 {P} complex leads to Class 1 catalytic; Class 1 regulatory; Class 2; Class 3 (PIK3CA, PIK3CB, PIK3CG, PIK3CD, PIK3R1, PIK3R2, PIK3R3, PIK3R4, PIK3R5, PIK3R6, PIK3C2A, PIK3C2B, PIK3C2G)
- ERBB2 {P}:EGFR {P} complex leads to Class 1 catalytic; Class 1 regulatory; Class 2; Class 3 (PIK3CA, PIK3CB, PIK3CG, PIK3CD, PIK3R1, PIK3R2, PIK3R3, PIK3R4, PIK3R5, PIK3R6, PIK3C2A, PIK3C2B, PIK3C2G)
- ERBB2 {P}:EGFR {P} complex leads to (KRAS, HRAS, NRAS)
- (KRAS, HRAS, NRAS) leads to RAF1
- RAF1 leads to (MAP2K1, MAP2K2, MAP2K3, MAP2K4, MAP2K5, MAP2K6, MAP2K7)
- (MAP2K1, MAP2K2, MAP2K3, MAP2K4, MAP2K5, MAP2K6, MAP2K7) leads to (MAPK1, MAPK3)
- (MAPK1, MAPK3) leads to Survival; Proliferation; Cell-cycle progression
- ERBB2 {P}:ERBB3 {P} complex leads to Class 1 catalytic; Class 1 regulatory; Class 2; Class 3 (PIK3CA, PIK3CB, PIK3CG, PIK3CD, PIK3R1, PIK3R2, PIK3R3, PIK3R4, PIK3R5, PIK3R6, PIK3C2A, PIK3C2B, PIK3C2G)
- 2xEGFR {P} complex leads to (KRAS, HRAS, NRAS)
- Tucatinib inhibits ERBB2 {P}
- (Lapatinib, Neratinib, Pyrotinib) inhibits ERBB2 {P}
- (Lapatinib, Neratinib, Pyrotinib) inhibits EGFR {P}
- (Neratinib, Pyrotinib) inhibits ERBB4 {P}

Members (33): KRAS, HRAS, NRAS, RAF1, MAP2K1, MAP2K2, MAP2K3, MAP2K4, MAP2K5, MAP2K6, MAP2K7, PIK3CA, PIK3CB, PIK3CG, PIK3CD, PIK3R1, PIK3R2, PIK3R3, PIK3R4, PIK3R5, PIK3R6, PIK3C2A, PIK3C2B, PIK3C2G, AKT1, AKT2, AKT3, MAPK1, MAPK3, EGFR, ERBB2, ERBB3, ERBB4

Compounds: Tucatinib (DrugBank DB11652), Lapatinib (CHEBI:49603), Neratinib (CHEBI:61397), Pyrotinib (DrugBank DB14993), Trastuzumab (DrugBank DB00072), Pertuzumab (DrugBank DB06366)

Diagram labels: PI3K; RAS; MEK; ERK; AKT; Nucleus
References:
- Demir Cetinkaya B et al. (2022) Molecular perspective on targeted therapy in breast cancer: a review of current status. Med Oncol. PMID 35834030